Pathway figure: Contrast of normal and pathogenic APP protein processing pathways
Paper: Autism as early neurodevelopmental disorder: evidence for an sAPPα-mediated anabolic pathway. Debomoy K. Lahiri, et al. Front Cell Neurosci. 2013;7:94. PMC3689023, F1

Caption: Contrast of normal and pathogenic APP protein processing pathways. (A) Normal pathway. APP protein (green) is processed by secretases (violet) and usually cleaved at the α-secretase site by ADAM10 or ADAM17 (α), then afterwards by the γ-secretase complex (γ). This produces sAPPα, the non-pathogenic p3 peptide product, and the APP intracellular domain (AICD). The sAPPα product is both neuroprotective and activates microglia. These balanced processes, under normal conditions, lead to neural pruning and normal development at appropriate times. This is the majority APP processing pathway. (B) APP anabolic dysfunction of the α-secretase pathway, specifically anabolic proteins/peptide levels, processes, and outcomes indicated in yellow. Overproduction of APP and/or excess α-secretase activity results in overproduction of sAPPα, which both activates neuroglia and is neuroprotective. Neuroprotective activity would presumably overwhelm microglial activation, since other molecules, presumably not also over-produced in this scenario, also activate microglia during neural pruning and would not be able to make up the difference to overwhelm additional sAPPα neuroprotection. The net result would bring about neuronal overgrowth and risk for autism. (C) The “catabolic”/neurodegenerative amyloidogenic β-secretase pathway, specifically catabolic protein/peptide levels, processes, and outcomes indicated in red. This pathway is associated with neurodegeneration and Alzheimer’s disease. Possible increase in APP protein and BACE1 protein levels (β) result in greater cleavage at the β-secretase and then by γ-secretase complex (γ). This produces sAPPβ, pathogenic/neurotoxic Aβ peptide, and AICD. sAPPβ activates microglia without offering neuroprotection. Thus, two of the three major products of the β-secretase pathway are neurodegenerative. If the β-secretase pathway becomes excessive, risk for Alzheimer’s disease increases.
